Fluopicolide: biotransformation pathway (enviPath, EAWAG-SOIL)

Aerobic degradation under non-sterile laboratory conditions led to fluopicolide degrading to a minimum of 53%AR after 120 days (53%AR after 120 days was recorded, however, AR recovery was only 77% at this timepoint). Degradation of the pyridinyl ring led to the formation of the metabolite M-02 (max 7% AR) plus additional unknown metabolites A, B, C and D (max 4% AR up to 120 days); the benzoyl ring degraded to metabolites M-01 (max 25% AR at end of study up to 200 days), M-03 (max 11% AR) and other minor unidentified metabolites (max 0.2%). There is some evidence that M-03 reaches its highest levels in acid soils, probably as a result of slower degradation of M-03 in such soils. CO2 and other volatiles were found at a maximum of 2.5% over the study period. Degradation of fluopicolide under sterile conditions was increased compared to non-sterile conditions indicating that microbial activity does not necessarily enhance fluopicolide degradation rates; the reasons for this potentially enhanced degradation under sterile conditions are not known. The metabolites M-01 and M-02 accumulated under sterile conditions, but were degraded under non-sterile conditions, indicating that they would be susceptible to microbial degradation. Unextracted residues of fluopicolide at 100 days ranged between 10 - 12% in the pyridinyl labelled ring and between 2 - 7% in the benzoyl labelled ring. The general trend was for the level of unextracted residues to increase slowly as the studies progressed. An aerobic study was also conducted at 10°C; under colder conditions fluopicolide was degraded more slowly, resulting in a mean DT50 of 901 days (RMS calculation). No differences in route of degradation at lower temperature were detected. The Applicant proposes that the primary metabolic pathway in soil involves the degradation of fluopicolide initially by hydroxylation of the aliphatic bridge between the two aromatic ring moieties to form the hydroxylated metabolite M-03. This step probably occurs in all soils, and occurs slowly. Cleavage of M-03 is then pH dependent, and M-03 probably only exists transiently in neutral and alkaline soils. M- 03 cleaves to form the metabolites M-02 containing the pyridine ring and M-01 containing the phenyl ring. M-01 then slowly degrades leading to the formation of carbon dioxide and soil bound residues and other very minor metabolites. Metabolism of M-02 proceeded via a number of pathways with the initial steps hydroxylation of the pyridinyl ring to form the metabolite M-13 and a postulated reaction with glutathione to form a transient intermediate that can be oxidised to M-10, oxidised and hydroxylated to M-11 and M-12, or methylated and oxidised to M-05. M-10 may then be hydroxylated to M-11 and M-12 and M-05 to M-14 respectively.